Curated chemical-gene interactions, Comparative Toxicogenomics Database
Organism: Rattus norvegicus

Interactions in context:
- [alisol A co-treated with alisol A 24-acetate co-treated with alisol B co-treated with alisol B 23-acetate co-treated with alisol C 23-acetate co-treated with the compound co-treated with the compound 24-acetate] results in decreased expression of ARRDC3 mRNA (PMID 33035272)
- [alisol A co-treated with alisol A 24-acetate co-treated with alisol B co-treated with alisol B 23-acetate co-treated with alisol C 23-acetate co-treated with the compound co-treated with the compound 24-acetate] results in increased expression of CHAC1 mRNA (PMID 33035272)
- [alisol A co-treated with alisol A 24-acetate co-treated with alisol B co-treated with alisol B 23-acetate co-treated with alisol C 23-acetate co-treated with the compound co-treated with the compound 24-acetate] results in decreased expression of CYP4A2 mRNA (PMID 33035272)
- [alisol A co-treated with alisol A 24-acetate co-treated with alisol B co-treated with alisol B 23-acetate co-treated with alisol C 23-acetate co-treated with the compound co-treated with the compound 24-acetate] results in increased expression of FABP12 mRNA (PMID 33035272)
- [alisol A co-treated with alisol A 24-acetate co-treated with alisol B co-treated with alisol B 23-acetate co-treated with alisol C 23-acetate co-treated with the compound co-treated with the compound 24-acetate] results in increased expression of FAM13A mRNA (PMID 33035272)
- [alisol A co-treated with alisol A 24-acetate co-treated with alisol B co-treated with alisol B 23-acetate co-treated with alisol C 23-acetate co-treated with the compound co-treated with the compound 24-acetate] results in decreased expression of GGT1 mRNA (PMID 33035272)
- [alisol A co-treated with alisol A 24-acetate co-treated with alisol B co-treated with alisol B 23-acetate co-treated with alisol C 23-acetate co-treated with the compound co-treated with the compound 24-acetate] results in increased expression of GREB1L mRNA (PMID 33035272)
- [alisol A co-treated with alisol A 24-acetate co-treated with alisol B co-treated with alisol B 23-acetate co-treated with alisol C 23-acetate co-treated with the compound co-treated with the compound 24-acetate] results in increased expression of HBA-A3 mRNA (PMID 33035272)
- [alisol A co-treated with alisol A 24-acetate co-treated with alisol B co-treated with alisol B 23-acetate co-treated with alisol C 23-acetate co-treated with the compound co-treated with the compound 24-acetate] results in increased expression of INSIG1 mRNA (PMID 33035272)
- [alisol A co-treated with alisol A 24-acetate co-treated with alisol B co-treated with alisol B 23-acetate co-treated with alisol C 23-acetate co-treated with the compound co-treated with the compound 24-acetate] results in decreased expression of KRT20 mRNA (PMID 33035272)
- [alisol A co-treated with alisol A 24-acetate co-treated with alisol B co-treated with alisol B 23-acetate co-treated with alisol C 23-acetate co-treated with the compound co-treated with the compound 24-acetate] results in decreased expression of LOX mRNA (PMID 33035272)
- [alisol A co-treated with alisol A 24-acetate co-treated with alisol B co-treated with alisol B 23-acetate co-treated with alisol C 23-acetate co-treated with the compound co-treated with the compound 24-acetate] results in increased expression of MAPK7 mRNA (PMID 33035272)
- [alisol A co-treated with alisol A 24-acetate co-treated with alisol B co-treated with alisol B 23-acetate co-treated with alisol C 23-acetate co-treated with the compound co-treated with the compound 24-acetate] results in increased expression of MCPT10 mRNA (PMID 33035272)
- [alisol A co-treated with alisol A 24-acetate co-treated with alisol B co-treated with alisol B 23-acetate co-treated with alisol C 23-acetate co-treated with the compound co-treated with the compound 24-acetate] results in increased expression of MPP7 mRNA (PMID 33035272)
- [alisol A co-treated with alisol A 24-acetate co-treated with alisol B co-treated with alisol B 23-acetate co-treated with alisol C 23-acetate co-treated with the compound co-treated with the compound 24-acetate] results in decreased expression of MYBL1 mRNA (PMID 33035272)
- [alisol A co-treated with alisol A 24-acetate co-treated with alisol B co-treated with alisol B 23-acetate co-treated with alisol C 23-acetate co-treated with the compound co-treated with the compound 24-acetate] results in increased expression of NOCT mRNA (PMID 33035272)
- [alisol A co-treated with alisol A 24-acetate co-treated with alisol B co-treated with alisol B 23-acetate co-treated with alisol C 23-acetate co-treated with the compound co-treated with the compound 24-acetate] results in decreased expression of NR1D1 mRNA (PMID 33035272)
- [alisol A co-treated with alisol A 24-acetate co-treated with alisol B co-treated with alisol B 23-acetate co-treated with alisol C 23-acetate co-treated with the compound co-treated with the compound 24-acetate] results in decreased expression of S100A9 mRNA (PMID 33035272)
- [alisol A co-treated with alisol A 24-acetate co-treated with alisol B co-treated with alisol B 23-acetate co-treated with alisol C 23-acetate co-treated with the compound co-treated with the compound 24-acetate] results in decreased expression of VXN mRNA (PMID 33035272)

Effects on cell and tissue processes:
- [[alisol A co-treated with alisol A 24-acetate co-treated with alisol B co-treated with alisol B 23-acetate co-treated with alisol C 23-acetate co-treated with the compound co-treated with the compound 24-acetate] results in increased negative regulation of cholesterol biosynthetic process] which results in decreased abundance of Cholesterol, in Serum (PMID 33035272)
- [[alisol A co-treated with alisol A 24-acetate co-treated with alisol B co-treated with alisol B 23-acetate co-treated with alisol C 23-acetate co-treated with the compound co-treated with the compound 24-acetate] results in increased negative regulation of cholesterol biosynthetic process] which results in decreased abundance of Cholesterol, LDL, in Serum (PMID 33035272)

Compound: alisol F (MeSH C516685)
